Caption: (a) The proposed metabolic pathway of ortho-phenylphenol (OPP) depicted by the genomic analysis of the Sphingomonas haloaromaticamans strain P3; (b) the degradation of OPP by strain P3, and the formation of 2,3-dihydroxybiphenyl, benzoic acid (BA) and catechol in inoculated (■) and non-inoculated samples (□). Each value is the mean of three replicates ± the standard deviation.
Paper: Metabolic pathway and cell adaptation mechanisms revealed through genomic, proteomic and transcription analysis of a Sphingomonas haloaromaticamans strain degrading ortho-phenylphenol. Chiara Perruchon, et al. Sci Rep. 2017;7:6449. PMC5527002, F2
Pathway figure: Metabolic pathway and cell adaptation mechanisms revealed through genomic, proteomic and transcription analysis of a Sphingomonas haloaromaticamans strain degrading ortho-phenylphenol
